Pathway: L-asparagine biosynthesis
Organism: Actinobacillus pleuropneumoniae serotype 7 (strain AP76)

Class: Amino-acid biosynthesis

Sub-pathway: L-asparagine from L-aspartate (ammonia route)
Step 1 of 1: Aspartate--ammonia ligase, gene asnA (APP7_1924), UniProt B3GZ90, EC 6.3.1.1
  L-aspartate + NH4(+) + ATP = L-asparagine + AMP + diphosphate + H(+) [RHEA:11372]
  Location: Cytoplasm
  Evidence for the pathway: by sequence model
